MNXR129912: glucuronosyltransferase

Reaction: UDP (MNXM1102128) + Eugenol beta-D-glucuronide (MNXM167726) = UDP-alpha-D-glucuronate (MNXM1104890) + eugenol (MNXM3594)
Not balanced or not checked.
Compounds:
- UDP (MNXM1102128; chebi:58223), C9H11N2O12P2, charge -3, SMILES O=C1C=CN([C@@H]2O[C@H](COP(=O)([O-])OP(=O)([O-])[O-])[C@@H](O)[C@H]2O)C(=O)N1
- Eugenol beta-D-glucuronide (MNXM167726; sabiorkM:25631)
- UDP-alpha-D-glucuronate (MNXM1104890; chebi:58052), C15H19N2O18P2, charge -3, SMILES O=C1C=CN([C@@H]2O[C@H](COP(=O)([O-])OP(=O)([O-])O[C@H]3O[C@H](C(=O)[O-])[C@@H](O)[C@H](O)[C@H]3O)[C@@H](O)[C@H]2O)C(=O)N1
- eugenol (MNXM3594; chebi:4917), C10H12O2, charge 0, SMILES C=CCC1=CC(OC)=C(O)C=C1
EC numbers: 2.4.1.17 (glucuronosyltransferase)

The same reaction in each source database:
- SABIO-RK 10646: UDPglucuronate + Eugenol = UDP + Eugenol beta-D-glucuronide
